# The Bacillus Phage φ29 (a Podovirus) DNA Ejection System (φ29-E) Family (TC 9.B.80)

Transporter Classification Database family. Class 9: Incompletely Characterized Transport Systems; subclass 9.B: Putative transport proteins.

DNA ejection from the phage capsid into the host bacterial cytoplasm is not a passive process. In most cases, both phage and host proteins seem to be involved in pulling at least part of the viral DNA inside the cell. The DNA ejection mechanism of Bacillus subtilis bacteriophage φ29 is a two-step process where the linear DNA penetrates the cell with a right-left polarity. In the first step, approximately 65% of the DNA is pushed into the cell. In the second step, the remaining DNA is actively pulled into the cytoplasm. This step requires protein p17, which is encoded by the right-side early operon that is ejected during the first push step. The membrane protein p16.7, also encoded by the right-side early operon, plays a role in membrane-associated phage DNA replication, and p16.7 is required for efficient execution of the second pull step of DNA ejection (Alcorlo et al., 2007). p16.7 is known as the replication organizer protein. Its 3-D structure with double stranded DNA is known (2BNKA) (Albert et al., 2005; Asensio et al., 2005).

The reaction believed to be catalyzed by the φ29-E system is:

φ29 DNA (capsid) φ29 DNA (host cytoplasm)